NQO2
Organism: Homo sapiens
Identifier: P16083
Protein name: Ribosyldihydronicotinamide dehydrogenase [quinone]

Regulation collected from pathway and interaction resources:
NFE2L2 (Nuclear factor erythroid 2-related factor 2) acts on NQO2 [SPIKE; PMID 16545679]
Signalling regulators without a cited paper, each activates NQO2: TNF [Wang]
SP1 (Transcription factor Sp1) induces transcription of NQO2 [DoRothEA-A, ExTRI, HTRI, HTRIdb, JASPAR, ReMap, RegNetwork, TRED, TRRUST, DoRothEA confidence A; PMID 11154737, 15451063]
AR (Androgen receptor) regulates transcription of NQO2 [HTRIdb; PMID 20610535]
HIF1A (Hypoxia-inducible factor 1-alpha) regulates transcription of NQO2 [HTRIdb; PMID 19828020]
JUND (Transcription factor JunD) induces transcription of NQO2 [DoRothEA-A, HTRI, HTRIdb, TRRUST, DoRothEA confidence A; PMID 16545679]
NFE2L2 (Nuclear factor erythroid 2-related factor 2) induces transcription of NQO2 [ExTRI, GEREDB, PAZAR, ReMap, DoRothEA confidence B; PMID 16545679]
SP3 (Transcription factor Sp3) induces transcription of NQO2 [ExTRI, HTRI, HTRIdb, DoRothEA confidence D; PMID 15451063]
Binding partners, no direction known: GORASP2 [HPRD, HuRI, IntAct, SPIKE; PMID 16189514, 31515488, 32296183, 16713569]; NQO2 [HINT, HPRD; PMID 10433694, 15350128, 16129418, 16302811, 18254726, 19265439, 21506232, 21538647, 21859103, 22090421, 22206487, 23131339, 25379648, 26636353, 28146103, 29191878, 37561584, 9050836]; RHOB [InnateDB, SPIKE; PMID 19637314]

Intercellular roles and location: intracellular